Pathway: lipid IV(A) biosynthesis
Organism: Xanthomonas euvesicatoria pv. vesicatoria (strain 85-10) (Xanthomonas campestris pv. vesicatoria)

Class: Glycolipid biosynthesis

Sub-pathway: lipid IV(A) from (3R)-3-hydroxytetradecanoyl-[acyl-carrier-protein] and UDP-N-acetyl-alpha-D-glucosamine
Step 1 of 6: Acyl-[acyl-carrier-protein]--UDP-N-acetylglucosamine O-acyltransferase, gene lpxA (XCV1466), UniProt Q3BVL6, EC 2.3.1.129
  a (3R)-hydroxyacyl-[ACP] + UDP-N-acetyl-alpha-D-glucosamine = a UDP-3-O-[(3R)-3-hydroxyacyl]-N-acetyl-alpha-D-glucosamine + holo-[ACP] [RHEA:67812]
  Location: Cytoplasm
  Function: Involved in the biosynthesis of lipid A, a phosphorylated glycolipid that anchors the lipopolysaccharide to the outer membrane of the cell.
  Evidence for the pathway: by sequence model
Step 2 of 6: UDP-3-O-acyl-N-acetylglucosamine deacetylase, gene lpxC (XCV0836), UniProt Q3BXE6, EC 3.5.1.108
  a UDP-3-O-[(3R)-3-hydroxyacyl]-N-acetyl-alpha-D-glucosamine + H2O = a UDP-3-O-[(3R)-3-hydroxyacyl]-alpha-D-glucosamine + acetate [RHEA:67816]
  Cofactors: Zn(2+)
  Evidence for the pathway: by sequence model
Step 6 of 6: Tetraacyldisaccharide 4'-kinase, gene lpxK (XCV2255), UniProt Q3BTC7, EC 2.7.1.130
  a lipid A disaccharide + ATP = a lipid IVA + ADP + H(+) [RHEA:67840]
  Function: Transfers the gamma-phosphate of ATP to the 4'-position of a tetraacyldisaccharide 1-phosphate intermediate (termed DS-1-P) to form tetraacyldisaccharide 1,4'-bis-phosphate (lipid IVA).
  Evidence for the pathway: by sequence model
